Olfr611 (MGI:MGI:3030445)
GO-CAM causal activity model. Organism: Mus musculus.

Annotated activities:
- Or51aa5 acts causally upstream of or within sensory perception of smell [sequence alignment: PMID 14611657]
- Or51aa5 acts causally upstream of or within G protein-coupled receptor signaling pathway [sequence alignment: PMID 14611657]
- Or51aa5 has olfactory receptor activity [sequence alignment: PMID 14611657]
Other statements:
- Or51aa5 (located in membrane) [sequence alignment: PMID 14611657]